Reaction: NADP(+) (MNXM5) + Reduced rubredoxin (MNXM739110) = NADPH (MNXM738702) + Oxidized rubredoxin (MNXM739058)
Not balanced or not checked.
Compounds:
- NADP(+) (MNXM5; chebi:58349), C21H25N7O17P3, charge -3, SMILES NC(=O)C1=CC=C[N+]([C@@H]2O[C@H](COP(=O)([O-])OP(=O)([O-])OC[C@H]3O[C@@H](N4C=NC5=C4N=CN=C5N)[C@H](OP(=O)([O-])[O-])[C@@H]3O)[C@@H](O)[C@H]2O)=C1
- Reduced rubredoxin (MNXM739110; seedM:cpd11651)
- NADPH (MNXM738702; chebi:57783), C21H26N7O17P3, charge -4, SMILES NC(=O)C1=CN([C@@H]2O[C@H](COP(=O)([O-])OP(=O)([O-])OC[C@H]3O[C@@H](N4C=NC5=C4N=CN=C5N)[C@H](OP(=O)([O-])[O-])[C@@H]3O)[C@@H](O)[C@H]2O)C=CC1
- Oxidized rubredoxin (MNXM739058; seedM:cpd11681)

The same reaction in each source database:
- ModelSEED: NADP + Reduced rubredoxin = NADPH + H+ + Oxidized rubredoxin

Names: Reduced rubredoxin:NADP+ oxidoreductase; R02002; Reduced rubredoxin:NAD+ oxidoreductase; rubredoxin--NAD(P)(+) reductase
EC numbers: 1.18.1.4 (rubredoxin--NAD(P)(+) reductase)
Source identifiers: ModelSEED rxn06072
MetaNetX MNXR135126
